A mathematical model (Saccharomyces cerevisiae)

118. fatty-acyl-CoA synthase (n-C16:0CoA): 3 H+ [intracellular] [intracellular] + malonyl-CoA [intracellular] [intracellular] + myristoyl-CoA [intracellular] [intracellular] + 2 NADPH [intracellular] [intracellular] <=> carbon dioxide [intracellular] [intracellular] + coenzyme A [intracellular] [intracellular] + 2 NADP(+) [intracellular] [intracellular] + palmitoyl-CoA [intracellular] [intracellular] + water [intracellular] [intracellular]
   modifiers: carbon dioxide [intracellular] [intracellular], coenzyme A [intracellular] [intracellular], H+ [intracellular] [intracellular], malonyl-CoA [intracellular] [intracellular], myristoyl-CoA [intracellular] [intracellular], NADP(+) [intracellular] [intracellular], NADPH [intracellular] [intracellular], palmitoyl-CoA [intracellular] [intracellular], water [intracellular] [intracellular]
   rate = intracellular * function_118(Keq_r_0466, Vmax_r_0466, intracellular, kmp_s_0470r_0466, kmp_s_0514r_0466, kmp_s_1091r_0466, kmp_s_1187r_0466, kmp_s_1434_br_0466, kms_s_0763_br_0466, kms_s_1005r_0466, kms_s_1044r_0466, kms_s_1096r_0466, s_0470, s_0514, s_0763_b, s_1005, s_1044, s_1091, s_1096, s_1187, s_1434_b)
   with Keq_r_0466 = 3.64962, Vmax_r_0466 = 0.0179399, kmp_s_0470r_0466 = 1, kmp_s_0514r_0466 = 0.549, kmp_s_1091r_0466 = 0.549, kmp_s_1187r_0466 = 0.549, kmp_s_1434_br_0466 = 0.549, kms_s_0763_br_0466 = 0.549, kms_s_1005r_0466 = 0.549, kms_s_1044r_0466 = 0.549, kms_s_1096r_0466 = 0.549
   GENE_ASSOCIATION:(YGR037C and YKL182W and YNR016C and YPL231W)
119. fatty-acyl-CoA synthase (n-C18:0CoA): 3 H+ [intracellular] [intracellular] + malonyl-CoA [intracellular] [intracellular] + 2 NADPH [intracellular] [intracellular] + palmitoyl-CoA [intracellular] [intracellular] <=> carbon dioxide [intracellular] [intracellular] + coenzyme A [intracellular] [intracellular] + 2 NADP(+) [intracellular] [intracellular] + stearoyl-CoA [intracellular] [intracellular] + water [intracellular] [intracellular]
   modifiers: carbon dioxide [intracellular] [intracellular], coenzyme A [intracellular] [intracellular], H+ [intracellular] [intracellular], malonyl-CoA [intracellular] [intracellular], NADP(+) [intracellular] [intracellular], NADPH [intracellular] [intracellular], palmitoyl-CoA [intracellular] [intracellular], stearoyl-CoA [intracellular] [intracellular], water [intracellular] [intracellular]
   rate = intracellular * function_119(Keq_r_0467, Vmax_r_0467, intracellular, kmp_s_0470r_0467, kmp_s_0514r_0467, kmp_s_1091r_0467, kmp_s_1334r_0467, kmp_s_1434_br_0467, kms_s_0763_br_0467, kms_s_1005r_0467, kms_s_1096r_0467, kms_s_1187r_0467, s_0470, s_0514, s_0763_b, s_1005, s_1091, s_1096, s_1187, s_1334, s_1434_b)
   with Keq_r_0467 = 3.64962, Vmax_r_0467 = 0.00599719, kmp_s_0470r_0467 = 1, kmp_s_0514r_0467 = 0.549, kmp_s_1091r_0467 = 0.549, kmp_s_1334r_0467 = 0.549, kmp_s_1434_br_0467 = 0.549, kms_s_0763_br_0467 = 0.549, kms_s_1005r_0467 = 0.549, kms_s_1096r_0467 = 0.549, kms_s_1187r_0467 = 0.549
   GENE_ASSOCIATION:(YGR037C and YKL182W and YNR016C and YPL231W)
120. formate-tetrahydrofolate ligase: 5,6,7,8-tetrahydrofolic acid [intracellular] [intracellular] + ATP [intracellular] [intracellular] + formate [intracellular] [intracellular] <=> 10-formyltetrahydrofolic acid [intracellular] [intracellular] + ADP [intracellular] [intracellular] + phosphate [intracellular] [intracellular]
   modifiers: 10-formyltetrahydrofolic acid [intracellular] [intracellular], 5,6,7,8-tetrahydrofolic acid [intracellular] [intracellular], ADP [intracellular] [intracellular], ATP [intracellular] [intracellular], formate [intracellular] [intracellular], phosphate [intracellular] [intracellular]
   rate = intracellular * function_120(Keq_r_0479, Vmax_r_0479, intracellular, kmp_s_0122r_0479, kmp_s_0400r_0479, kmp_s_1207r_0479, kms_s_0309r_0479, kms_s_0446r_0479, kms_s_0689r_0479, s_0122, s_0309, s_0400, s_0446, s_0689, s_1207)
   with Keq_r_0479 = 1.73154, Vmax_r_0479 = 0.087285, kmp_s_0122r_0479 = 0.549, kmp_s_0400r_0479 = 1.71907, kmp_s_1207r_0479 = 0.549, kms_s_0309r_0479 = 0.549, kms_s_0446r_0479 = 1.09208, kms_s_0689r_0479 = 0.549
   GENE_ASSOCIATION:YGR204W or YBR084W
121. fructose-bisphosphate aldolase: D-fructose 1,6-bisphosphate [intracellular] [intracellular] <=> glyceraldehyde 3-phosphate [intracellular] [intracellular] + glycerone phosphate [intracellular] [intracellular]
   modifiers: D-fructose 1,6-bisphosphate [intracellular] [intracellular], glyceraldehyde 3-phosphate [intracellular] [intracellular], glycerone phosphate [intracellular] [intracellular]
   rate = intracellular * function_121(Keq_r_0484, Vmax_r_0484, intracellular, kmp_s_0731r_0484, kmp_s_0735r_0484, kms_s_0537r_0484, s_0537, s_0731, s_0735)
   with Keq_r_0484 = 0.045, Vmax_r_0484 = 5.50982, kmp_s_0731r_0484 = 0.0436363, kmp_s_0735r_0484 = 0.601873, kms_s_0537r_0484 = 1.34278
   GENE_ASSOCIATION:YKL060C
122. fumarase: (S)-malate(2-) [intracellular] [intracellular] <=> fumarate(2-) [intracellular] [intracellular] + water [intracellular] [intracellular]
   modifiers: (S)-malate(2-) [intracellular] [intracellular], fumarate(2-) [intracellular] [intracellular], water [intracellular] [intracellular]
   rate = intracellular * function_122(Keq_r_0485, Vmax_r_0485, intracellular, kmp_s_0692r_0485, kmp_s_1434_br_0485, kms_s_0069r_0485, s_0069, s_0692, s_1434_b)
   with Keq_r_0485 = 0.6039, Vmax_r_0485 = 2.08449, kmp_s_0692r_0485 = 0.549, kmp_s_1434_br_0485 = 0.549, kms_s_0069r_0485 = 0.549
   GENE_ASSOCIATION:YPL262W
123. fumarate reductase: FADH2 [intracellular] [intracellular] + fumarate(2-) [intracellular] [intracellular] <=> FAD [intracellular] [intracellular] + succinate(2-) [intracellular] [intracellular]
   modifiers: FAD [intracellular] [intracellular], FADH2 [intracellular] [intracellular], fumarate(2-) [intracellular] [intracellular], succinate(2-) [intracellular] [intracellular]
   rate = intracellular * function_123(Keq_r_0488, Vmax_r_0488, intracellular, kmp_s_0657r_0488, kmp_s_1338r_0488, kms_s_0659r_0488, kms_s_0692r_0488, s_0657, s_0659, s_0692, s_1338)
   with Keq_r_0488 = 1.1, Vmax_r_0488 = 4.5199, kmp_s_0657r_0488 = 0.549, kmp_s_1338r_0488 = 0.549, kms_s_0659r_0488 = 0.549, kms_s_0692r_0488 = 0.549
   GENE_ASSOCIATION:(YJR051W or (YDR178W and YJL045W and YKL141W and YLL041C) or (YDR178W and YKL141W and YKL148C and YLL041C)) or YEL047C
124. geranyltranstransferase: geranyl diphosphate [intracellular] [intracellular] + isopentenyl diphosphate [intracellular] [intracellular] <=> 2-trans,6-trans-farnesyl diphosphate [intracellular] [intracellular] + diphosphate [intracellular] [intracellular]
   modifiers: 2-trans,6-trans-farnesyl diphosphate [intracellular] [intracellular], diphosphate [intracellular] [intracellular], geranyl diphosphate [intracellular] [intracellular], isopentenyl diphosphate [intracellular] [intracellular]
   rate = intracellular * function_124(Keq_r_0496, Vmax_r_0496, intracellular, kmp_s_0195r_0496, kmp_s_0605r_0496, kms_s_0712r_0496, kms_s_0850r_0496, s_0195, s_0605, s_0712, s_0850)
   with Keq_r_0496 = 1.1, Vmax_r_0496 = 0.058597, kmp_s_0195r_0496 = 0.549, kmp_s_0605r_0496 = 0.549, kms_s_0712r_0496 = 0.549, kms_s_0850r_0496 = 0.549
   GENE_ASSOCIATION:YJL167W
125. glucokinase: ATP [intracellular] [intracellular] + D-glucose [intracellular] [intracellular] <=> ADP [intracellular] [intracellular] + beta-D-glucose 6-phosphate [intracellular] [intracellular] + H+ [intracellular] [intracellular]
   modifiers: ADP [intracellular] [intracellular], ATP [intracellular] [intracellular], beta-D-glucose 6-phosphate [intracellular] [intracellular], D-glucose [intracellular] [intracellular], H+ [intracellular] [intracellular]
   rate = intracellular * function_125(Keq_r_0499, Vmax_r_0499, intracellular, kmp_s_0400r_0499, kmp_s_0455r_0499, kmp_s_0763_br_0499, kms_s_0446r_0499, kms_s_0545r_0499, s_0400, s_0446, s_0455, s_0545, s_0763_b)
   with Keq_r_0499 = 4.77829, Vmax_r_0499 = 72.4789, kmp_s_0400r_0499 = 1.71907, kmp_s_0455r_0499 = 0.496414, kmp_s_0763_br_0499 = 0.549, kms_s_0446r_0499 = 1.09208, kms_s_0545r_0499 = 0.0987587
   GENE_ASSOCIATION:YCL040W
126. glucose-6-phosphate isomerase: beta-D-glucose 6-phosphate [intracellular] [intracellular] <=> D-fructose 6-phosphate [intracellular] [intracellular]
   modifiers: beta-D-glucose 6-phosphate [intracellular] [intracellular], D-fructose 6-phosphate [intracellular] [intracellular]
   rate = intracellular * function_126(Keq_r_0504, Vmax_r_0504, intracellular, kmp_s_0539r_0504, kms_s_0455r_0504, s_0455, s_0539)
   with Keq_r_0504 = 0.29, Vmax_r_0504 = 6.56505, kmp_s_0539r_0504 = 0.104555, kms_s_0455r_0504 = 0.496414
   GENE_ASSOCIATION:YBR196C
127. glucose-6-phosphate isomerase_2: aldehydo-D-glucose 6-phosphate [intracellular] [intracellular] <=> D-fructose 6-phosphate [intracellular] [intracellular]
   modifiers: aldehydo-D-glucose 6-phosphate [intracellular] [intracellular], D-fructose 6-phosphate [intracellular] [intracellular]
   rate = intracellular * function_127(Keq_r_0505, Vmax_r_0505, intracellular, kmp_s_0539r_0505, kms_s_0410r_0505, s_0410, s_0539)
   with Keq_r_0505 = 0.29, Vmax_r_0505 = 0.753302, kmp_s_0539r_0505 = 0.104555, kms_s_0410r_0505 = 0.549
   GENE_ASSOCIATION:YBR196C
128. glutamate 5-kinase: ATP [intracellular] [intracellular] + L-glutamate [intracellular] [intracellular] <=> ADP [intracellular] [intracellular] + L-gamma-glutamyl phosphate [intracellular] [intracellular]
   modifiers: ADP [intracellular] [intracellular], ATP [intracellular] [intracellular], L-gamma-glutamyl phosphate [intracellular] [intracellular], L-glutamate [intracellular] [intracellular]
   rate = intracellular * function_128(Keq_r_0506, Vmax_r_0506, intracellular, kmp_s_0400r_0506, kmp_s_0894r_0506, kms_s_0446r_0506, kms_s_0899r_0506, s_0400, s_0446, s_0894, s_0899)
   with Keq_r_0506 = 1.73154, Vmax_r_0506 = 0.54978, kmp_s_0400r_0506 = 1.71907, kmp_s_0894r_0506 = 0.549, kms_s_0446r_0506 = 1.09208, kms_s_0899r_0506 = 0.549
   GENE_ASSOCIATION:YDR300C
129. glutamate dehydrogenase (NADP): 2-oxoglutarate [intracellular] [intracellular] + ammonium [intracellular] [intracellular] + H+ [intracellular] [intracellular] + NADPH [intracellular] [intracellular] <=> L-glutamate [intracellular] [intracellular] + NADP(+) [intracellular] [intracellular] + water [intracellular] [intracellular]
   modifiers: 2-oxoglutarate [intracellular] [intracellular], ammonium [intracellular] [intracellular], H+ [intracellular] [intracellular], L-glutamate [intracellular] [intracellular], NADP(+) [intracellular] [intracellular], NADPH [intracellular] [intracellular], water [intracellular] [intracellular]
   rate = intracellular * function_129(Keq_r_0509, Vmax_r_0509, intracellular, kmp_s_0899r_0509, kmp_s_1091r_0509, kmp_s_1434_br_0509, kms_s_0185r_0509, kms_s_0430r_0509, kms_s_0763_br_0509, kms_s_1096r_0509, s_0185, s_0430, s_0763_b, s_0899, s_1091, s_1096, s_1434_b)
   with Keq_r_0509 = 2.00364, Vmax_r_0509 = 38.2031, kmp_s_0899r_0509 = 0.549, kmp_s_1091r_0509 = 0.549, kmp_s_1434_br_0509 = 0.549, kms_s_0185r_0509 = 0.549, kms_s_0430r_0509 = 0.549, kms_s_0763_br_0509 = 0.549, kms_s_1096r_0509 = 0.549
   GENE_ASSOCIATION:(YAL062W or YOR375C)
130. glutamate synthase (NADH2): 2-oxoglutarate [intracellular] [intracellular] + H+ [intracellular] [intracellular] + L-glutamine [intracellular] [intracellular] + NADH [intracellular] [intracellular] <=> 2 L-glutamate [intracellular] [intracellular] + NAD(+) [intracellular] [intracellular]
   modifiers: 2-oxoglutarate [intracellular] [intracellular], H+ [intracellular] [intracellular], L-glutamate [intracellular] [intracellular], L-glutamine [intracellular] [intracellular], NAD(+) [intracellular] [intracellular], NADH [intracellular] [intracellular]
   rate = intracellular * function_130(Keq_r_0510, Vmax_r_0510, intracellular, kmp_s_0899r_0510, kmp_s_1082r_0510, kms_s_0185r_0510, kms_s_0763_br_0510, kms_s_0907r_0510, kms_s_1087r_0510, s_0185, s_0763_b, s_0899, s_0907, s_1082, s_1087)
   with Keq_r_0510 = 34.7263, Vmax_r_0510 = 31.5593, kmp_s_0899r_0510 = 0.549, kmp_s_1082r_0510 = 1.50326, kms_s_0185r_0510 = 0.549, kms_s_0763_br_0510 = 0.549, kms_s_0907r_0510 = 0.549, kms_s_1087r_0510 = 0.0867353
   GENE_ASSOCIATION:YDL171C
131. glutamate-5-semialdehyde dehydrogenase: H+ [intracellular] [intracellular] + L-gamma-glutamyl phosphate [intracellular] [intracellular] + NADH [intracellular] [intracellular] <=> L-glutamic 5-semialdehyde [intracellular] [intracellular] + NAD(+) [intracellular] [intracellular] + phosphate [intracellular] [intracellular]
   modifiers: H+ [intracellular] [intracellular], L-gamma-glutamyl phosphate [intracellular] [intracellular], L-glutamic 5-semialdehyde [intracellular] [intracellular], NAD(+) [intracellular] [intracellular], NADH [intracellular] [intracellular], phosphate [intracellular] [intracellular]
   rate = intracellular * function_131(Keq_r_0512, Vmax_r_0512, intracellular, kmp_s_0905r_0512, kmp_s_1082r_0512, kmp_s_1207r_0512, kms_s_0763_br_0512, kms_s_0894r_0512, kms_s_1087r_0512, s_0763_b, s_0894, s_0905, s_1082, s_1087, s_1207)
   with Keq_r_0512 = 19.0647, Vmax_r_0512 = 1.1781, kmp_s_0905r_0512 = 0.549, kmp_s_1082r_0512 = 1.50326, kmp_s_1207r_0512 = 0.549, kms_s_0763_br_0512 = 0.549, kms_s_0894r_0512 = 0.549, kms_s_1087r_0512 = 0.0867353
   GENE_ASSOCIATION:YOR323C
132. glutamine phosphoribosyldiphosphate amidotransferase: 5-O-phosphono-alpha-D-ribofuranosyl diphosphate [intracellular] [intracellular] + L-glutamine [intracellular] [intracellular] + water [intracellular] [intracellular] <=> 5-phospho-beta-D-ribosylamine [intracellular] [intracellular] + diphosphate [intracellular] [intracellular] + L-glutamate [intracellular] [intracellular]
   modifiers: 5-O-phosphono-alpha-D-ribofuranosyl diphosphate [intracellular] [intracellular], 5-phospho-beta-D-ribosylamine [intracellular] [intracellular], diphosphate [intracellular] [intracellular], L-glutamate [intracellular] [intracellular], L-glutamine [intracellular] [intracellular], water [intracellular] [intracellular]
   rate = intracellular * function_132(Keq_r_0514, Vmax_r_0514, intracellular, kmp_s_0333r_0514, kmp_s_0605r_0514, kmp_s_0899r_0514, kms_s_0331r_0514, kms_s_0907r_0514, kms_s_1434_br_0514, s_0331, s_0333, s_0605, s_0899, s_0907, s_1434_b)
   with Keq_r_0514 = 1.1, Vmax_r_0514 = 1.00155, kmp_s_0333r_0514 = 0.549, kmp_s_0605r_0514 = 0.549, kmp_s_0899r_0514 = 0.549, kms_s_0331r_0514 = 0.549, kms_s_0907r_0514 = 0.549, kms_s_1434_br_0514 = 0.549
   GENE_ASSOCIATION:YMR300C
133. glutamine synthetase: ammonium [intracellular] [intracellular] + ATP [intracellular] [intracellular] + L-glutamate [intracellular] [intracellular] <=> ADP [intracellular] [intracellular] + H+ [intracellular] [intracellular] + L-glutamine [intracellular] [intracellular] + phosphate [intracellular] [intracellular]
   modifiers: ADP [intracellular] [intracellular], ammonium [intracellular] [intracellular], ATP [intracellular] [intracellular], H+ [intracellular] [intracellular], L-glutamate [intracellular] [intracellular], L-glutamine [intracellular] [intracellular], phosphate [intracellular] [intracellular]
   rate = intracellular * function_133(Keq_r_0515, Vmax_r_0515, intracellular, kmp_s_0400r_0515, kmp_s_0763_br_0515, kmp_s_0907r_0515, kmp_s_1207r_0515, kms_s_0430r_0515, kms_s_0446r_0515, kms_s_0899r_0515, s_0400, s_0430, s_0446, s_0763_b, s_0899, s_0907, s_1207)
   with Keq_r_0515 = 0.950614, Vmax_r_0515 = 53.3829, kmp_s_0400r_0515 = 1.71907, kmp_s_0763_br_0515 = 0.549, kmp_s_0907r_0515 = 0.549, kmp_s_1207r_0515 = 0.549, kms_s_0430r_0515 = 0.549, kms_s_0446r_0515 = 1.09208, kms_s_0899r_0515 = 0.549
   GENE_ASSOCIATION:YPR035W
134. glyceraldehyde-3-phosphate dehydrogenase: glyceraldehyde 3-phosphate [intracellular] [intracellular] + NAD(+) [intracellular] [intracellular] + phosphate [intracellular] [intracellular] <=> 3-phospho-D-glyceroyl dihydrogen phosphate [intracellular] [intracellular] + H+ [intracellular] [intracellular] + NADH [intracellular] [intracellular]
   modifiers: 3-phospho-D-glyceroyl dihydrogen phosphate [intracellular] [intracellular], glyceraldehyde 3-phosphate [intracellular] [intracellular], H+ [intracellular] [intracellular], NAD(+) [intracellular] [intracellular], NADH [intracellular] [intracellular], phosphate [intracellular] [intracellular]
   rate = intracellular * function_134(Keq_r_0525, Vmax_r_0525, intracellular, kmp_s_0265r_0525, kmp_s_0763_br_0525, kmp_s_1087r_0525, kms_s_0731r_0525, kms_s_1082r_0525, kms_s_1207r_0525, s_0265, s_0731, s_0763_b, s_1082, s_1087, s_1207)
   with Keq_r_0525 = 3200, Vmax_r_0525 = 18.45, kmp_s_0265r_0525 = 0.000108759, kmp_s_0763_br_0525 = 0.549, kmp_s_1087r_0525 = 0.0867353, kms_s_0731r_0525 = 0.0436363, kms_s_1082r_0525 = 1.50326, kms_s_1207r_0525 = 0.549
   GENE_ASSOCIATION:(YGR192C or YJL052W or YJR009C)
135. glycerol dehydrogenase (NADP-dependent): glycerol [intracellular] [intracellular] + NADP(+) [intracellular] [intracellular] <=> glycerone [intracellular] [intracellular] + H+ [intracellular] [intracellular] + NADPH [intracellular] [intracellular]
   modifiers: glycerol [intracellular] [intracellular], glycerone [intracellular] [intracellular], H+ [intracellular] [intracellular], NADP(+) [intracellular] [intracellular], NADPH [intracellular] [intracellular]
   rate = intracellular * function_135(Keq_r_0526, Vmax_r_0526, intracellular, kmp_s_0734r_0526, kmp_s_0763_br_0526, kmp_s_1096r_0526, kms_s_0732r_0526, kms_s_1091r_0526, s_0732, s_0734, s_0763_b, s_1091, s_1096)
   with Keq_r_0526 = 2.21027, Vmax_r_0526 = 5.48128, kmp_s_0734r_0526 = 0.549, kmp_s_0763_br_0526 = 0.549, kmp_s_1096r_0526 = 0.549, kms_s_0732r_0526 = 0.15, kms_s_1091r_0526 = 0.549
   GENE_ASSOCIATION:YOR120W
136. glycerol-3-phosphatase: sn-glycerol 3-phosphate [intracellular] [intracellular] + water [intracellular] [intracellular] <=> glycerol [intracellular] [intracellular] + phosphate [intracellular] [intracellular]
   modifiers: glycerol [intracellular] [intracellular], phosphate [intracellular] [intracellular], sn-glycerol 3-phosphate [intracellular] [intracellular], water [intracellular] [intracellular]
   rate = intracellular * function_136(Keq_r_0528, Vmax_r_0528, intracellular, kmp_s_0732r_0528, kmp_s_1207r_0528, kms_s_1315r_0528, kms_s_1434_br_0528, s_0732, s_1207, s_1315, s_1434_b)
   with Keq_r_0528 = 0.0128394, Vmax_r_0528 = 3.48809, kmp_s_0732r_0528 = 0.15, kmp_s_1207r_0528 = 0.549, kms_s_1315r_0528 = 12.8511, kms_s_1434_br_0528 = 0.549
   GENE_ASSOCIATION:(YER062C or YIL053W)
137. glycerol-3-phosphate dehydrogenase (fad): FAD [intracellular] [intracellular] + sn-glycerol 3-phosphate [intracellular] [intracellular] <=> FADH2 [intracellular] [intracellular] + glycerone phosphate [intracellular] [intracellular]
   modifiers: FAD [intracellular] [intracellular], FADH2 [intracellular] [intracellular], glycerone phosphate [intracellular] [intracellular], sn-glycerol 3-phosphate [intracellular] [intracellular]
   rate = intracellular * function_137(Keq_r_0529, Vmax_r_0529, intracellular, kmp_s_0659r_0529, kmp_s_0735r_0529, kms_s_0657r_0529, kms_s_1315r_0529, s_0657, s_0659, s_0735, s_1315)
   with Keq_r_0529 = 0.0515178, Vmax_r_0529 = 4.51989, kmp_s_0659r_0529 = 0.549, kmp_s_0735r_0529 = 0.601873, kms_s_0657r_0529 = 0.549, kms_s_1315r_0529 = 12.8511
   GENE_ASSOCIATION:YIL155C
138. glycerol-3-phosphate dehydrogenase (NAD): glycerone phosphate [intracellular] [intracellular] + H+ [intracellular] [intracellular] + NADH [intracellular] [intracellular] <=> NAD(+) [intracellular] [intracellular] + sn-glycerol 3-phosphate [intracellular] [intracellular]
   modifiers: glycerone phosphate [intracellular] [intracellular], H+ [intracellular] [intracellular], NAD(+) [intracellular] [intracellular], NADH [intracellular] [intracellular], sn-glycerol 3-phosphate [intracellular] [intracellular]
   rate = intracellular * function_138(Keq_r_0530, Vmax_r_0530, intracellular, kmp_s_1082r_0530, kmp_s_1315r_0530, kms_s_0735r_0530, kms_s_0763_br_0530, kms_s_1087r_0530, s_0735, s_0763_b, s_1082, s_1087, s_1315)
   with Keq_r_0530 = 741.47, Vmax_r_0530 = 12.5841, kmp_s_1082r_0530 = 1.50326, kmp_s_1315r_0530 = 12.8511, kms_s_0735r_0530 = 0.601873, kms_s_0763_br_0530 = 0.549, kms_s_1087r_0530 = 0.0867353
   GENE_ASSOCIATION:(YDL022W or YOL059W) or YOL059W
139. glycerol-3-phosphate/dihydroxyacetone phosphate acyltransferase: acyl-CoA [intracellular] [intracellular] + sn-glycerol 3-phosphate [intracellular] [intracellular] <=> 1-acyl-sn-glycerol 3-phosphate [intracellular] [intracellular] + coenzyme A [intracellular] [intracellular] + 2 H+ [intracellular] [intracellular]
   modifiers: 1-acyl-sn-glycerol 3-phosphate [intracellular] [intracellular], acyl-CoA [intracellular] [intracellular], coenzyme A [intracellular] [intracellular], H+ [intracellular] [intracellular], sn-glycerol 3-phosphate [intracellular] [intracellular]
   rate = intracellular * function_139(Keq_r_0534, Vmax_r_0534, intracellular, kmp_s_0083r_0534, kmp_s_0514r_0534, kmp_s_0763_br_0534, kms_s_0386r_0534, kms_s_1315r_0534, s_0083, s_0386, s_0514, s_0763_b, s_1315)
   with Keq_r_0534 = 0.0141635, Vmax_r_0534 = 0.0421077, kmp_s_0083r_0534 = 0.549, kmp_s_0514r_0534 = 0.549, kmp_s_0763_br_0534 = 0.549, kms_s_0386r_0534 = 0.549, kms_s_1315r_0534 = 12.8511
   GENE_ASSOCIATION:(YBL011W or YKR067W) or YKR067W
140. glycine cleavage system: 5,6,7,8-tetrahydrofolic acid [intracellular] [intracellular] + glycine [intracellular] [intracellular] + NAD(+) [intracellular] [intracellular] <=> 5,10-methylenetetrahydrofolate(2-) [intracellular] [intracellular] + ammonium [intracellular] [intracellular] + carbon dioxide [intracellular] [intracellular] + NADH [intracellular] [intracellular]
   modifiers: 5,10-methylenetetrahydrofolate(2-) [intracellular] [intracellular], 5,6,7,8-tetrahydrofolic acid [intracellular] [intracellular], ammonium [intracellular] [intracellular], carbon dioxide [intracellular] [intracellular], glycine [intracellular] [intracellular], NAD(+) [intracellular] [intracellular], NADH [intracellular] [intracellular]
   rate = intracellular * function_140(Keq_r_0538, Vmax_r_0538, intracellular, kmp_s_0307r_0538, kmp_s_0430r_0538, kmp_s_0470r_0538, kmp_s_1087r_0538, kms_s_0309r_0538, kms_s_0740r_0538, kms_s_1082r_0538, s_0307, s_0309, s_0430, s_0470, s_0740, s_1082, s_1087)
   with Keq_r_0538 = 0.063468, Vmax_r_0538 = 9.5887, kmp_s_0307r_0538 = 0.549, kmp_s_0430r_0538 = 0.549, kmp_s_0470r_0538 = 1, kmp_s_1087r_0538 = 0.0867353, kms_s_0309r_0538 = 0.549, kms_s_0740r_0538 = 0.549, kms_s_1082r_0538 = 1.50326
   GENE_ASSOCIATION:(YAL044C and YDR019C and YFL018C and YMR189W)
141. glycine hydroxymethyltransferase: 5,10-methylenetetrahydrofolate(2-) [intracellular] [intracellular] + glycine [intracellular] [intracellular] + water [intracellular] [intracellular] <=> 5,6,7,8-tetrahydrofolic acid [intracellular] [intracellular] + L-serine [intracellular] [intracellular]
   modifiers: 5,10-methylenetetrahydrofolate(2-) [intracellular] [intracellular], 5,6,7,8-tetrahydrofolic acid [intracellular] [intracellular], glycine [intracellular] [intracellular], L-serine [intracellular] [intracellular], water [intracellular] [intracellular]
   rate = intracellular * function_141(Keq_r_0539, Vmax_r_0539, intracellular, kmp_s_0309r_0539, kmp_s_0943r_0539, kms_s_0307r_0539, kms_s_0740r_0539, kms_s_1434_br_0539, s_0307, s_0309, s_0740, s_0943, s_1434_b)
   with Keq_r_0539 = 2.00364, Vmax_r_0539 = 2.21431, kmp_s_0309r_0539 = 0.549, kmp_s_0943r_0539 = 0.549, kms_s_0307r_0539 = 0.549, kms_s_0740r_0539 = 0.549, kms_s_1434_br_0539 = 0.549
   GENE_ASSOCIATION:YLR058C or YBR263W
142. glycogen (starch) synthase: UDP-D-glucose [intracellular] [intracellular] + water [intracellular] [intracellular] <=> amylose [intracellular] [intracellular] + H+ [intracellular] [intracellular] + UDP [intracellular] [intracellular]
   modifiers: amylose [intracellular] [intracellular], H+ [intracellular] [intracellular], UDP [intracellular] [intracellular], UDP-D-glucose [intracellular] [intracellular], water [intracellular] [intracellular]
   rate = intracellular * function_142(Keq_r_0547, Vmax_r_0547, intracellular, kmp_s_0438r_0547, kmp_s_0763_br_0547, kmp_s_1411r_0547, kms_s_1415r_0547, kms_s_1434_br_0547, s_0438, s_0763_b, s_1411, s_1415, s_1434_b)
   with Keq_r_0547 = 0.6039, Vmax_r_0547 = 3.48479, kmp_s_0438r_0547 = 0.549, kmp_s_0763_br_0547 = 0.549, kmp_s_1411r_0547 = 0.549, kms_s_1415r_0547 = 0.549, kms_s_1434_br_0547 = 0.549
   GENE_ASSOCIATION:((YFR015C and YJL137C) or (YFR015C and YKR058W) or (YJL137C and YLR258W) or (YKR058W and YLR258W))
143. GMP synthase: 5'-xanthylic acid [intracellular] [intracellular] + ATP [intracellular] [intracellular] + L-glutamine [intracellular] [intracellular] + water [intracellular] [intracellular] <=> AMP [intracellular] [intracellular] + diphosphate [intracellular] [intracellular] + GMP [intracellular] [intracellular] + 2 H+ [intracellular] [intracellular] + L-glutamate [intracellular] [intracellular]
   modifiers: 5'-xanthylic acid [intracellular] [intracellular], AMP [intracellular] [intracellular], ATP [intracellular] [intracellular], diphosphate [intracellular] [intracellular], GMP [intracellular] [intracellular], H+ [intracellular] [intracellular], L-glutamate [intracellular] [intracellular], L-glutamine [intracellular] [intracellular], water [intracellular] [intracellular]
   rate = intracellular * function_143(Keq_r_0551, Vmax_r_0551, intracellular, kmp_s_0434r_0551, kmp_s_0605r_0551, kmp_s_0752r_0551, kmp_s_0763_br_0551, kmp_s_0899r_0551, kms_s_0306r_0551, kms_s_0446r_0551, kms_s_0907r_0551, kms_s_1434_br_0551, s_0306, s_0434, s_0446, s_0605, s_0752, s_0763_b, s_0899, s_0907, s_1434_b)
   with Keq_r_0551 = 0.382386, Vmax_r_0551 = 1.57168, kmp_s_0434r_0551 = 1.25956, kmp_s_0605r_0551 = 0.549, kmp_s_0752r_0551 = 0.549, kmp_s_0763_br_0551 = 0.549, kmp_s_0899r_0551 = 0.549, kms_s_0306r_0551 = 0.549, kms_s_0446r_0551 = 1.09208, kms_s_0907r_0551 = 0.549, kms_s_1434_br_0551 = 0.549
   GENE_ASSOCIATION:YMR217W
144. GTP cyclohydrolase II: GTP [intracellular] [intracellular] + 3 water [intracellular] [intracellular] <=> 2,5-diamino-4-hydroxy-6-(5-phosphoribosylamino)pyrimidine [intracellular] [intracellular] + diphosphate [intracellular] [intracellular] + formate [intracellular] [intracellular] + 2 H+ [intracellular] [intracellular]
   modifiers: 2,5-diamino-4-hydroxy-6-(5-phosphoribosylamino)pyrimidine [intracellular] [intracellular], diphosphate [intracellular] [intracellular], formate [intracellular] [intracellular], GTP [intracellular] [intracellular], H+ [intracellular] [intracellular], water [intracellular] [intracellular]
   rate = intracellular * function_144(Keq_r_0562, Vmax_r_0562, intracellular, kmp_s_0145r_0562, kmp_s_0605r_0562, kmp_s_0689r_0562, kmp_s_0763_br_0562, kms_s_0755r_0562, kms_s_1434_br_0562, s_0145, s_0605, s_0689, s_0755, s_0763_b, s_1434_b)
   with Keq_r_0562 = 0.6039, Vmax_r_0562 = 0.0104499, kmp_s_0145r_0562 = 0.549, kmp_s_0605r_0562 = 0.549, kmp_s_0689r_0562 = 0.549, kmp_s_0763_br_0562 = 0.549, kms_s_0755r_0562 = 0.549, kms_s_1434_br_0562 = 0.549
   GENE_ASSOCIATION:YBL033C
145. guanylate kinase (GMP:ATP): ATP [intracellular] [intracellular] + GMP [intracellular] [intracellular] <=> ADP [intracellular] [intracellular] + GDP [intracellular] [intracellular]
   modifiers: ADP [intracellular] [intracellular], ATP [intracellular] [intracellular], GDP [intracellular] [intracellular], GMP [intracellular] [intracellular]
   rate = intracellular * function_145(Keq_r_0567, Vmax_r_0567, intracellular, kmp_s_0400r_0567, kmp_s_0706r_0567, kms_s_0446r_0567, kms_s_0752r_0567, s_0400, s_0446, s_0706, s_0752)
   with Keq_r_0567 = 1.73154, Vmax_r_0567 = 0.008393, kmp_s_0400r_0567 = 1.71907, kmp_s_0706r_0567 = 0.549, kms_s_0446r_0567 = 1.09208, kms_s_0752r_0567 = 0.549
   GENE_ASSOCIATION:YDR454C
146. guanylate kinase (GMP:dATP): dATP [intracellular] [intracellular] + GMP [intracellular] [intracellular] <=> dADP [intracellular] [intracellular] + GDP [intracellular] [intracellular]
   modifiers: dADP [intracellular] [intracellular], dATP [intracellular] [intracellular], GDP [intracellular] [intracellular], GMP [intracellular] [intracellular]
   rate = intracellular * function_146(Keq_r_0568, Vmax_r_0568, intracellular, kmp_s_0562r_0568, kmp_s_0706r_0568, kms_s_0566r_0568, kms_s_0752r_0568, s_0562, s_0566, s_0706, s_0752)
   with Keq_r_0568 = 1.1, Vmax_r_0568 = 0.0076692, kmp_s_0562r_0568 = 0.549, kmp_s_0706r_0568 = 0.549, kms_s_0566r_0568 = 0.549, kms_s_0752r_0568 = 0.549
   GENE_ASSOCIATION:YDR454C

This is Stanford2013 - Kinetic model of yeast metabolic network (standard) (BioModels BIOMD0000000496).

Organism: Saccharomyces cerevisiae
Publication: PMID 24324546
Annotated as: GO:0008152, GO:1901576

Stanford2013 - Kinetic model of yeast metabolic network (standard)
Large-scale model construction based on a logical layering of data such as reaction fluxes, metabolite concentrations, and kinetic constants.
This model is described in the article:
Systematic construction of kinetic models from genome-scale metabolic networks.
Stanford NJ, Lubitz T, Smallbone K, Klipp E, Mendes P, Liebermeister W.
PLoS ONE 2013; 8(11): e79195
Abstract:
The quantitative effects of environmental and genetic perturbations on metabolism can be studied in silico using kinetic models. We present a strategy for large-scale model construction based on a logical layering of data such as reaction fluxes, metabolite concentrations, and kinetic constants. The resulting models contain realistic standard rate laws and plausible parameters, adhere to the laws of thermodynamics, and reproduce a predefined steady state. These features have not been simultaneously achieved by previous workflows. We demonstrate the advantages and limitations of the workflow by translating the yeast consensus metabolic network into a kinetic model. Despite crudely selected data, the model shows realistic control behaviour, a stable dynamic, and realistic response to perturbations in extracellular glucose concentrations. The paper concludes by outlining how new data can continuously be fed into the workflow and how iterative model building can assist in directing experiments.
[corrections made to the model compared to the paper, optional] (part 6 of 16)